Reaction: Lecithin + 100 H2O = Phosphatidate, yeast-specific + 100 choline
Not balanced or not checked.

The same reaction in each source database:
- ModelSEED: H2O + 0.01 Lecithin = Choline + 0.01 Phosphatidate, yeast-specific

Names: phospholipase D, yeast-specific; PLD_SC

Source identifiers: ModelSEED rxn13384
MetaNetX MNXR144864
